UDP-N-acetyl-alpha-D-glucosamine biosynthesis in Mannheimia succiniciproducens (strain KCTC 0769BP / MBEL55E)

Class: Nucleotide-sugar biosynthesis

Sub-pathway: N-acetyl-alpha-D-glucosamine 1-phosphate from alpha-D-glucosamine 6-phosphate (route II)
Step 2 of 2: Bifunctional protein GlmU, gene glmU (MS1949), UniProt Q65R54, EC 2.7.7.23, 2.3.1.157
  alpha-D-glucosamine 1-phosphate + acetyl-CoA = N-acetyl-alpha-D-glucosamine 1-phosphate + CoA + H(+) [RHEA:13725]
  N-acetyl-alpha-D-glucosamine 1-phosphate + UTP + H(+) = UDP-N-acetyl-alpha-D-glucosamine + diphosphate [RHEA:13509]
  Cofactors: Mg(2+)
  Location: Cytoplasm
  Function: Catalyzes the last two sequential reactions in the de novo biosynthetic pathway for UDP-N-acetylglucosamine (UDP-GlcNAc). The C-terminal domain catalyzes the transfer of acetyl group from acetyl coenzyme A to glucosamine-1-phosphate (GlcN-1-P) to produce N-acetylglucosamine-1-phosphate (GlcNAc-1-P), which is converted into UDP-GlcNAc by the transfer of uridine 5-monophosphate (from uridine 5-triphosphate), a reaction catalyzed by the N-terminal domain.
  Evidence for the pathway: by sequence model

Sub-pathway: UDP-N-acetyl-alpha-D-glucosamine from N-acetyl-alpha-D-glucosamine 1-phosphate
Step 1 of 1: Bifunctional protein GlmU, gene glmU (MS1949), UniProt Q65R54, EC 2.7.7.23, 2.3.1.157
  alpha-D-glucosamine 1-phosphate + acetyl-CoA = N-acetyl-alpha-D-glucosamine 1-phosphate + CoA + H(+) [RHEA:13725]
  N-acetyl-alpha-D-glucosamine 1-phosphate + UTP + H(+) = UDP-N-acetyl-alpha-D-glucosamine + diphosphate [RHEA:13509]
  Cofactors: Mg(2+)
  Location: Cytoplasm
  Function: Catalyzes the last two sequential reactions in the de novo biosynthetic pathway for UDP-N-acetylglucosamine (UDP-GlcNAc). The C-terminal domain catalyzes the transfer of acetyl group from acetyl coenzyme A to glucosamine-1-phosphate (GlcN-1-P) to produce N-acetylglucosamine-1-phosphate (GlcNAc-1-P), which is converted into UDP-GlcNAc by the transfer of uridine 5-monophosphate (from uridine 5-triphosphate), a reaction catalyzed by the N-terminal domain.
  Evidence for the pathway: by sequence model
